KEGG_STEROID_BIOSYNTHESIS
Arabidopsis thaliana, PlantGSEA

Steroid biosynthesis

Collection: other

Genes (26):
- STE1 (sterol 1)
- CYP710A1 (cytochrome P450, family 710, subfamily A, polypeptide 1)
- HYD1 (C-8,7 sterol isomerase)
- SQP2 (squalene monooxygenase 2)
- CAS1 (cycloartenol synthase 1)
- CYP710A3 (cytochrome P450, family 710, subfamily A, polypeptide 3)
- DWF1 (cell elongation protein / DWARF1 / DIMINUTO (DIM))
- SMT3 (sterol methyltransferase 3)
- SMO2-1 (sterol 4-alpha-methyl-oxidase 2-1)
- CYP51G1 (CYTOCHROME P450 51G1)
- SMT2 (sterol methyltransferase 2)
- CYP710A4 (cytochrome P450, family 710, subfamily A, polypeptide 4)
- DWF5 (Ergosterol biosynthesis ERG4/ERG24 family)
- LUP2 (lupeol synthase 2)
- SQS2 (squalene synthase 2)
- CPI1 (cyclopropyl isomerase)
- XF1 (FAD/NAD(P)-binding oxidoreductase family protein)
- CYP710A2 (cytochrome P450, family 710, subfamily A, polypeptide 2)
- PEN3
- MRN1 (marneral synthase)
- LAS1 (lanosterol synthase 1)
- SMT1 (sterol methyltransferase 1)
- SQS1 (squalene synthase 1)
- PEN1 (pentacyclic triterpene synthase 1)
- FK (Ergosterol biosynthesis ERG4/ERG24 family)
- SQE3 (squalene epoxidase 3)
